Isopentenyl diphosphate biosynthesis via DXP pathway in Shewanella sediminis (strain HAW-EB3)

Class: Isoprenoid biosynthesis

Sub-pathway: isopentenyl diphosphate from 1-deoxy-D-xylulose 5-phosphate
Step 1 of 6: 1-deoxy-D-xylulose 5-phosphate reductoisomerase, gene dxr (Ssed_3155), UniProt A8FY36, EC 1.1.1.267
  1-deoxy-D-xylulose 5-phosphate + NADPH + H(+) => 2-C-methyl-D-erythritol 4-phosphate + NADP(+) [RHEA:13717]
  Cofactors: Mg(2+), Mn(2+)
  Evidence for the pathway: by sequence model
Step 2 of 6: 2-C-methyl-D-erythritol 4-phosphate cytidylyltransferase, gene ispD (Ssed_1292), UniProt A8FST0, EC 2.7.7.60
  2-C-methyl-D-erythritol 4-phosphate + CTP + H(+) = 4-CDP-2-C-methyl-D-erythritol + diphosphate [RHEA:13429]
  Function: Catalyzes the formation of 4-diphosphocytidyl-2-C-methyl-D-erythritol from CTP and 2-C-methyl-D-erythritol 4-phosphate (MEP).
  Evidence for the pathway: by sequence model
Step 3 of 6: 4-diphosphocytidyl-2-C-methyl-D-erythritol kinase, gene ispE (Ssed_3462), UniProt A8FYZ3, EC 2.7.1.148
  4-CDP-2-C-methyl-D-erythritol + ATP = 4-CDP-2-C-methyl-D-erythritol 2-phosphate + ADP + H(+) [RHEA:18437]
  Function: Catalyzes the phosphorylation of the position 2 hydroxy group of 4-diphosphocytidyl-2C-methyl-D-erythritol.
  Evidence for the pathway: by sequence model
Step 4 of 6: 2-C-methyl-D-erythritol 2,4-cyclodiphosphate synthase, gene ispF (Ssed_1293), UniProt A8FST1, EC 4.6.1.12
  4-CDP-2-C-methyl-D-erythritol 2-phosphate = 2-C-methyl-D-erythritol 2,4-cyclic diphosphate + CMP [RHEA:23864]
  Cofactors: a divalent metal cation
  Function: Involved in the biosynthesis of isopentenyl diphosphate (IPP) and dimethylallyl diphosphate (DMAPP), two major building blocks of isoprenoid compounds. Catalyzes the conversion of 4-diphosphocytidyl-2-C-methyl-D-erythritol 2-phosphate (CDP-ME2P) to 2-C-methyl-D-erythritol 2,4-cyclodiphosphate (ME-CPP) with a corresponding release of cytidine 5-monophosphate (CMP).
  Evidence for the pathway: by sequence model
Step 5 of 6: 4-hydroxy-3-methylbut-2-en-1-yl diphosphate synthase (flavodoxin), gene ispG (Ssed_1432), UniProt A8FT70, EC 1.17.7.3
  (2E)-4-hydroxy-3-methylbut-2-enyl diphosphate + oxidized [flavodoxin] + H2O + 2 H(+) = 2-C-methyl-D-erythritol 2,4-cyclic diphosphate + reduced [flavodoxin] [RHEA:43604]
  Cofactors: [4Fe-4S] cluster
  Function: Converts 2C-methyl-D-erythritol 2,4-cyclodiphosphate (ME-2,4cPP) into 1-hydroxy-2-methyl-2-(E)-butenyl 4-diphosphate.
  Evidence for the pathway: by sequence model
